ppGpp metabolism (MetaCyc pathway; reactions matched in BKMS-react)

1. guanosine 5'-triphosphate 3'-diphosphate + H2O = guanosine 3',5'-bis(diphosphate) + phosphate
   enzyme: exopolyphosphatase (EC 3.6.1.11) [Saccharomyces cerevisiae S288C PPN1, PPX1; Escherichia coli K-12 ppx, surE]; guanosine-5'-triphosphate,3'-diphosphate phosphatase (EC 3.6.1.40) [Escherichia coli K-12 gppA]
   note: natural substrates
   ids: KEGG R03409; MetaCyc PPPGPPHYDRO-RXN; BRENDA BR29528
2. pppGpp + H2O = pppG + diphosphate
   enzyme: GTP diphosphokinase (EC 2.7.6.5) [Escherichia coli K-12 relA, spoT; Arabidopsis thaliana CRSH, RSH1, RSH2, RSH3; Bacillus subtilis subsp. subtilis str. 168 relA, yjbM, ywaC]; guanosine-3',5'-bis(diphosphate) 3'-diphosphatase (EC 3.1.7.2) [Homo sapiens HDDC3; Mus musculus Hddc3; Escherichia coli K-12 spoT]
   note: natural substrates
   ids: MetaCyc RXN0-6427; SABIO-RK 14829; BRENDA BS382612
3. guanosine 3',5'-bis(diphosphate) + H2O = GDP + diphosphate
   enzyme: GTP diphosphokinase (EC 2.7.6.5) [Escherichia coli K-12 relA, spoT; Arabidopsis thaliana CRSH, RSH1, RSH2, RSH3; Bacillus subtilis subsp. subtilis str. 168 relA, yjbM, ywaC]; guanosine-3',5'-bis(diphosphate) 3'-diphosphatase (EC 3.1.7.2) [Homo sapiens HDDC3; Mus musculus Hddc3; Escherichia coli K-12 spoT]; bis(5'-nucleosyl)-tetraphosphatase (symmetrical) (EC 3.6.1.41) [Escherichia coli K-12 apaH; Bacillus subtilis subsp. subtilis str. 168 yqeK]
   note: natural substrates
   ids: KEGG R00336; MetaCyc PPGPPSYN-RXN; SABIO-RK 78; BRENDA BR15976,BS165348
4. ATP + GTP = AMP + guanosine 3'-diphosphate 5'-triphosphate
   enzyme: nucleotide diphosphokinase (EC 2.7.6.4); GTP diphosphokinase (EC 2.7.6.5) [Escherichia coli K-12 relA, spoT; Arabidopsis thaliana CRSH, RSH1, RSH2, RSH3; Bacillus subtilis subsp. subtilis str. 168 relA, yjbM, ywaC]
   note: natural substrates
   ids: KEGG R00429; MetaCyc GTPPYPHOSKIN-RXN; SABIO-RK 236; BRENDA BR47857
5. GTP + ADP = GDP + ATP
   enzyme: nucleoside-diphosphate kinase (EC 2.7.4.6) [Homo sapiens CMPK2, AK1, AK4, AK5, AK7, AK8, AK9, CMPK1, NME6, NME1, NME2, NME3; Mus musculus Cmpk2, Ak1, Ak4, Ak5, Ak7, Ak8, Ak9, Cmpk1, Nme6, Nme1, Nme2, Nme3; Saccharomyces cerevisiae S288C YNK1; Escherichia coli K-12 ndk; Arabidopsis thaliana NDK1, NDPK2, NDPK3, NDK4, At1g17410; Bacillus subtilis subsp. subtilis str. 168 ndk]; guanylate kinase (EC 2.7.4.8) [Homo sapiens GUK1; Mus musculus Guk1; Saccharomyces cerevisiae S288C GUK1; Escherichia coli K-12 gmk; Arabidopsis thaliana GK-1, GK-2, GK3; Bacillus subtilis subsp. subtilis str. 168 gmk]
   note: natural substrates
   ids: KEGG R00330; MetaCyc GDPKIN-RXN; SABIO-RK 138; BRENDA BS358258
6. ATP + GDP = AMP + guanosine 3'-diphosphate 5'-diphosphate
   enzyme: nucleotide diphosphokinase (EC 2.7.6.4); GTP diphosphokinase (EC 2.7.6.5) [Escherichia coli K-12 relA, spoT; Arabidopsis thaliana CRSH, RSH1, RSH2, RSH3; Bacillus subtilis subsp. subtilis str. 168 relA, yjbM, ywaC]
   note: natural substrates
   ids: MetaCyc GDPPYPHOSKIN-RXN; BRENDA BS358319
Gene names in square brackets are Swiss-Prot proteins with that EC number.